MNXR197626: reaction in the MetaNetX namespace

Reaction: D-glucose (MNXM1364061) + cyanidin O-O-[6-O-(6-O-4-hydroxycinnamoyl-beta-D-glucosyl)-2-O-beta-D-xylosyl-beta-D-galactoside] (MNXM1368635) = Cyanidin 3-O-(6''-glucosyl-2''-xylosylgalactoside) (MNXM1368534) + 1-O-[(E)-4-coumaroyl]-beta-D-glucose (MNXM8980)
Mass and charge balanced.
Compounds:
- D-glucose (MNXM1364061; chebi:4167), C6H12O6, charge 0, SMILES OC[C@H]1OC(O)[C@H](O)[C@@H](O)[C@@H]1O
- cyanidin O-O-[6-O-(6-O-4-hydroxycinnamoyl-beta-D-glucosyl)-2-O-beta-D-xylosyl-beta-D-galactoside] (MNXM1368635; seedM:cpd34348), C41H44O22, charge 0, SMILES O=C(/C=C/C1=CC=C(O)C=C1)OC[C@H]1O[C@@H](OC[C@H]2O[C@H](OC3=C(C4=CC=C(O)C(O)=C4)OC4=CC(O)=CC(=O)C4=C3)[C@H](O[C@@H]3OC[C@@H](O)[C@H](O)[C@H]3O)[C@@H](O)[C@H]2O)[C@H](O)[C@@H](O)[C@@H]1O
- Cyanidin 3-O-(6''-glucosyl-2''-xylosylgalactoside) (MNXM1368534; seedM:cpd05519), C32H38O20, charge 0, SMILES O=C1C=C(O)C=C2OC(C3=CC=C(O)C(O)=C3)=C(O[C@@H]3O[C@H](CO[C@@H]4O[C@H](CO)[C@@H](O)[C@H](O)[C@H]4O)[C@H](O)[C@H](O)[C@H]3O[C@@H]3OC[C@@H](O)[C@H](O)[C@H]3O)C=C12
- 1-O-[(E)-4-coumaroyl]-beta-D-glucose (MNXM8980; chebi:71498), C15H18O8, charge 0, SMILES O=C(/C=C/C1=CC=C(O)C=C1)O[C@@H]1O[C@H](CO)[C@@H](O)[C@H](O)[C@H]1O

The same reaction in each source database:
- ModelSEED rxn45635: 1-O-coumaroyl-beta-D-glucose + cyanidin 3-O-(6-O-beta-D-glucosyl-2-O-beta-D-xylosyl-beta-D-galactoside) = D-Glucose + cyanidin O-O-[6-O-(6-O-4-hydroxycinnamoyl-beta-D-glucosyl)-2-O-beta-D-xylosyl-beta-D-galactoside]
